Organism: Lachnoclostridium phytofermentans (strain ATCC 700394 / DSM 18823 / ISDg) (Clostridium phytofermentans)

Sub-pathway: CO(2) and NH(3) from urea (urease route)
Step 1 of 1: Urease subunit gamma, gene ureA (Cphy_0689), UniProt A9KJS1, EC 3.5.1.5
  urea + 2 H2O + H(+) = hydrogencarbonate + 2 NH4(+) [RHEA:20557]
  Location: Cytoplasm
  Evidence for the pathway: by sequence model
Step 1 of 1: Urease subunit beta, gene ureB (Cphy_0688), UniProt A9KJS0, EC 3.5.1.5
  urea + 2 H2O + H(+) = hydrogencarbonate + 2 NH4(+) [RHEA:20557]
  Location: Cytoplasm
  Evidence for the pathway: by sequence model
Step 1 of 1: Urease subunit alpha, gene ureC (Cphy_0687), UniProt A9KJR9, EC 3.5.1.5
  urea + 2 H2O + H(+) = hydrogencarbonate + 2 NH4(+) [RHEA:20557]
  Cofactors: Ni cation
  Location: Cytoplasm
  Evidence for the pathway: by sequence model

Pathway: urea degradation (nitrogen metabolism) in Lachnoclostridium phytofermentans (strain ATCC 700394 / DSM 18823 / ISDg) (Clostridium phytofermentans).
